One subsystem of iECO26_1355, a genome-scale metabolic model of Escherichia coli O26:H11 str. 11368: 14 reactions and 21 genes.

- 2-Demethylmenaquinol 8 + Fumarate -> 2-Demethylmenaquinone 8 + Succinate in the cytosol. Fumarate reductase (EC 1.3.99.1), encoded by frdD [ECO26_5320] and frdC [ECO26_5321] and frdB [ECO26_5322] and frdA [ECO26_5323].
- ATP + CoA + Succinate <-> ADP + Phosphate + Succinyl-CoA in the cytosol. Succinyl-CoA synthetase (ADP-forming) (EC 6.2.1.5), encoded by sucC [ECO26_0788] and sucD [ECO26_0789].
- Fumarate + H2O <-> L-Malate in the cytosol. Fumarase (EC 4.2.1.2), encoded by fumA [ECO26_2340] or fumC [ECO26_2339].
- L-Malate + NAD+ <-> H+ + NADH + Oxaloacetate in the cytosol. Malate dehydrogenase (EC 1.1.1.37, 1.1.1.299), encoded by mdh [ECO26_4335].
- Acetyl-CoA + H2O + Oxaloacetate -> Citrate + CoA + H+ in the cytosol. Citrate synthase (EC 2.3.3.16, 2.3.3.1, 2.3.3.3), encoded by gltA [ECO26_0781].
- Citrate <-> Cis-Aconitate + H2O in the cytosol. Aconitase (half-reaction A, Citrate hydro-lyase) (EC 4.2.1.3), encoded by acnB [ECO26_0120] or acnA [ECO26_1842].
- Cis-Aconitate + H2O <-> Isocitrate in the cytosol. Aconitase (half-reaction B, Isocitrate hydro-lyase) (EC 4.2.1.3), encoded by acnB [ECO26_0120] or acnA [ECO26_1842].
- Isocitrate + NADP+ <-> 2-Oxoglutarate + CO2 + NADPH in the cytosol. Isocitrate dehydrogenase (NADP) (EC 1.1.1.42), encoded by icd [ECO26_1670].
- 2-Oxoglutarate + CoA + NAD+ -> CO2 + NADH + Succinyl-CoA in the cytosol. 2-Oxogluterate dehydrogenase (EC 1.2.1.52, 2.3.1.61, 1.8.1.4, 1.2.4.2), encoded by lpd [ECO26_0118] and sucA [ECO26_0786] and sucB [ECO26_0787].
- Citrate -> Acetate + Oxaloacetate in the cytosol. Citrate lyase (EC 4.1.3.6), encoded by (citF [ECO26_0690] and citE [ECO26_0691] and citD [ECO26_0692]) and citX [ECO26_0689].
- L-Malate + O2 <-> Hydrogen peroxide + Oxaloacetate in the cytosol. Malate oxidase (EC 1.1.5.4), no gene assigned.
- L-Malate + Ubiquinone-8 -> Oxaloacetate + Ubiquinol-8 in the cytosol. Malate dehydrogenase (ubiquinone 8 as acceptor), encoded by mqo [ECO26_3137].
- L-Malate + Menaquinone 8 -> Menaquinol 8 + Oxaloacetate in the cytosol. Malate dehydrogenase (menaquinone 8 as acceptor), encoded by mqo [ECO26_3137].
- Fumarate + Menaquinol 8 -> Menaquinone 8 + Succinate in the cytosol. Fumarate reductase, encoded by frdD [ECO26_5320] and frdC [ECO26_5321] and frdB [ECO26_5322] and frdA [ECO26_5323].

Subsystem: Citric Acid Cycle